MNXR204460: reaction in the MetaNetX namespace

Reaction: S-adenosyl-L-homocysteine + cobalt-precorrin 4 + H(+) = S-adenosyl-L-methionine + cobalt-precorrin 3
Mass and charge balanced.
Compounds:
- S-adenosyl-L-homocysteine (MNXM1102167; chebi:57856), C14H20N6O5S, charge 0, SMILES NC1=NC=NC2=C1N=CN2[C@@H]1O[C@H](CSCC[C@H]([NH3+])C(=O)[O-])[C@@H](O)[C@H]1O
- cobalt-precorrin 4 (MNXM1582176; vmhM:copre4), C44H50CoN4O16, charge 0, SMILES CC1OC(=O)C[C@@]2(C)[C@H](CCC(=O)O)C3=CC4=N/C(=C\C5=C(CC(=O)O)C(CCC(=O)O)=C(CC6=NC(=C(CC(=O)O)[C@@]6(C)CCC(=O)O)C12[N-]3)[N-]5)[C@@H](CCC(=O)O)[C@]4(C)CC(=O)O.[Co+2]
- H(+) (MNXM1; mnx:PROTON), H, charge 1, SMILES [H+]
- S-adenosyl-L-methionine (MNXM1363767; chebi:59789), C15H23N6O5S, charge 1, SMILES C[S+](CC[C@H]([NH3+])C(=O)[O-])C[C@H]1O[C@@H](N2C=NC3=C2N=CN=C3N)[C@H](O)[C@@H]1O
- cobalt-precorrin 3 (MNXM1582175; vmhM:copre3), C43H48CoN4O16, charge 0, SMILES C/C1=C2/[N-]C(=CC3=N/C(=C\C4=C(CC(=O)O)C(CCC(=O)O)=C(CC5=C(CCC(=O)O)C(CC(=O)O)=C1N5)[N-]4)[C@@H](CCC(=O)O)[C@]3(C)CC(=O)O)[C@@H](CCC(=O)O)[C@]2(C)CC(=O)O.[Co+2]

The same reaction in each source database:
- VMH CPC3MT: S-Adenosyl-L-methionine + cobalt-precorrin 3 => S-Adenosyl-L-homocysteine + cobalt-precorrin 4
